SGK3, serum/glucocorticoid regulated kinase family, member 3 (Homo sapiens)

Lipid-related gene in the LIPID MAPS Proteome Database (LMP006459). Gene ID 23678. UniProt Q53EW6, Q5H9Q5.

Synonyms: CISK; SGK2; SGKL
Map Location: 8q12
Summary: This gene is a member of the Ser/Thr protein kinase family and encodes a phosphoprotein with a PX (phox homology) domain. The protein phosphorylates several target proteins and has a role in neutral amino acid transport and activation of potassium and chloride channels. Alternate transcriptional splice variants, encoding different isoforms, have been characterized. [provided by RefSeq, Jul 2008]
Catalytic Activity: ATP + a protein = ADP + a phosphoprotein.
Similarity: Contains AGC-kinase C-terminal domain.
KEGG pathways: FoxO signaling pathway; PI3K-Akt signaling pathway
Reactome pathways: Stimuli-sensing channels
GO function: ATP binding (IEA); phosphatidylinositol binding (IEA); protein serine/threonine kinase activity (IEA)
Domains: AGC-kinase, C-terminal; Phox homologous domain; Protein kinase domain; Protein kinase, ATP binding site; Protein kinase, C-terminal; Protein kinase-like domain; Serine/threonine-protein kinase, active site; Serine/threonine/dual specificity protein kinase, catalytic domain